Pathway figure: The SIRT1‐dependent mechanism involved in the cardioprotective effects of icariin against the mitochondrial oxidative stress induced by I/R injury
Paper: Icariin protects cardiomyocytes against ischaemia/reperfusion injury by attenuating sirtuin 1‐dependent mitochondrial oxidative damage. Bing Wu, et al. Br J Pharmacol. 2018 Nov;175(21):4137-4153. PMC6177614, F6

Caption: The SIRT1‐dependent mechanism involved in the cardioprotective effects of icariin against the mitochondrial oxidative stress induced by I/R injury. Icariin treatment reduces cardiac injury and improves myocardial function during I/R injury. Icariin attenuates ROS overproduction and maintains mitochondrial homeostasis by regulating the SIRT1/FOXO1 signalling pathway, which subsequently relieves myocardial cell apoptosis after I/R injury.
